Phosphorylated-pyruvate-dehydrogenases (cpd27871) in ModelSEED biochemistry

MetaCyc Phosphorylated-pyruvate-dehydrogenases

Formed in:
- ATP + Pyruvate-dehydrogenases <=> ADP + Phosphorylated-pyruvate-dehydrogenases (rxn17687, EC 2.7.11.2)
Consumed in:
- H2O + Phosphorylated-pyruvate-dehydrogenases <=> Phosphate + Pyruvate-dehydrogenases (rxn17850, EC 3.1.3.43)